Possible Homo sapiens genes, matched automatically to the figure's text: LPL, LCP1, PPARA, PPARD, PPARG, TG

Caption: Hypothesized model of the interrelationships impacting the offspring of diabetic mothers. The role of epigenetics in observed lipid pathway impairments is currently unknown with regard to DHA transfer, although the expression of key mediators involved in maternal–fetal lipid transfer has been reported. In diabetic pregnancies, alterations in the metabolic processing of free and/or esterified fatty acids are likely to be involved in the reduced availability of DHA to the fetus. Abbreviations: DHA, docosahexaenoic acid; EL, endothelial lipase; FA, fatty acid; GD, gestational diabetes; LPL, lipoprotein lipase; PPAR, peroxisome proliferator-activated receptor; TG, triglyceride.
Paper: Reduced DHA transfer in diabetic pregnancies: mechanistic basis and long-term neurodevelopmental implications. Michelle P. Judge, et al. Nutr Rev. 2016 Jun;74(6):411-420. PMC4892301, F2
Pathway figure: Hypothesized model of the interrelationships impacting the offspring of diabetic mothers
